Organism: Pseudomonas aeruginosa PAO1
Location: Cytoplasm (Potential)
General function: Involved in 4 iron, 4 sulfur cluster binding
Specific function: Specifically methylates position 2 of adenine 2503 in 23S rRNA

Metabolites
5'-Deoxyadenosine; L-Methionine; S-Adenosylhomocysteine

Gene Ontology
Component: cell part; cytoplasm; intracellular part
Function: binding; catalytic activity; iron-sulfur cluster binding; metal cluster binding; methyltransferase activity; RNA methyltransferase activity; transferase activity; transferase activity, transferring one-carbon groups
Process: cellular macromolecule metabolic process; macromolecule metabolic process; metabolic process; ncRNA metabolic process; RNA metabolic process; rRNA metabolic process; rRNA processing

Protein: Ribosomal RNA large subunit methyltransferase N (rlmN, PA3806); also called 23S rRNA m2A2503 methyltransferase